Reactions and enzymes of one metabolic pathway
1. festuclavine + NAD+ = 6,8-dimethyl-6,7-didehydroergoline + NADH + H+
   enzyme: festuclavine dehydrogenase (EC 1.5.1.44)
   note: natural substrates
   ids: MetaCyc RXN-13478; BRENDA BR50245
2. Festuclavine <=> Fumigaclavine B
   enzyme: no enzyme assigned
   note: natural substrates
   ids: MetaCyc RXN-13479
3. acetyl-CoA + fumigaclavine B = CoA + fumigaclavine A
   enzyme: fumigaclavine B O-acetyltransferase (EC 2.3.1.205)
   note: natural substrates
   ids: MetaCyc RXN-11366; SABIO-RK 15654; BRENDA BR50283
4. fumigaclavine A + dimethylallyl diphosphate = fumigaclavine C + diphosphate
   enzyme: fumigaclavine A dimethylallyltransferase (EC 2.5.1.100)
   note: natural substrates
   ids: MetaCyc RXN-11367; BRENDA BR50300
5. dihydrochanoclavine-I aldehyde + NADP+ = chanoclavine-I aldehyde + NADPH + H+
   enzyme: chanoclavine-I aldehyde reductase (EC 1.3.1.100)
   note: natural substrates
   ids: MetaCyc RXN-13476; BRENDA BR50507
6. Dihydrochanoclavine-I aldehyde + H+ <=> 6,8-Dimethyl-6,7-didehydroergoline + H2O
   enzyme:  (EC SPONTANEOUS)
   note: natural substrates
   ids: MetaCyc RXN-13477
Gene names in square brackets are Swiss-Prot proteins with that EC number.

Pathway: fumigaclavine biosynthesis (MetaCyc pathway; reactions matched in BKMS-react)